# AKR1C4 (Aldo-keto reductase family 1 member C4, P17516), Homo sapiens

Lipid metabolism enzyme curated in SwissLipids (SLP:000000805). Curated reactions: 18.

1. 17beta-hydroxy-5alpha-androstan-3-one + NADPH + H(+) => 5alpha-androstane-3alpha,17beta-diol + NADP(+) (RHEA:42118)
2. 17beta-hydroxy-5alpha-androstan-3-one + NADH + H(+) => 5alpha-androstane-3alpha,17beta-diol + NAD(+) (RHEA:42006)
3. estrone + NADPH + H(+) => 17beta-estradiol + NADP(+) (RHEA:24618)
4. estrone + NADH + H(+) => 17beta-estradiol + NAD(+) (RHEA:24614)
5. progesterone + NADPH + H(+) => (20S)-hydroxypregn-4-en-3-one + NADP(+) (RHEA:42114)
6. progesterone + NADH + H(+) => (20S)-hydroxypregn-4-en-3-one + NAD(+) (RHEA:42110)
7. androsterone + NADP+ => 5alpha-androstane-3,17-dione + NADPH + H+ (RHEA:20378)
8. NADP+ + testosterone => NADPH + H+ + androstenedione (RHEA:14982)
9. testosterone + NAD+ => H+ + NADH + androstenedione (RHEA:14930)
10. 17beta-estradiol + NADP+ => estrone + H+ + NADPH (RHEA:24617)
11. 17beta-estradiol + NAD+ => NADH + estrone + H+ (RHEA:24613)
12. (20S)-20-hydroxypregn-4-en-3-one + NADP+ => NADPH + H+ + progesterone (RHEA:42113)
13. NAD+ + (20S)-20-hydroxypregn-4-en-3-one => progesterone + H+ + NADH (RHEA:42109)
14. 17beta-hydroxy-5alpha-androstan-3-one + NADPH + H(+) => 5alpha-androstane-3beta,17beta-diol + NADP(+) (RHEA:16299)
15. NAD+ + 5alpha-androstane-3alpha,17beta-diol => 17beta-hydroxy-5alpha-androstan-3-one + H+ + NADH (RHEA:42005)
16. 5alpha-dihydrotestosterone 17-O-(beta-D-glucuronate) + NADPH + H(+) => 3alpha-hydroxy-5alpha-androstane 17-O-(beta-D-glucuronate) + NADP(+) (RHEA:53114)
17. 5alpha-dihydrotestosterone sulfate + NADPH + H(+) => (3alpha,5alpha,17beta)-3-hydroxy-androstan-17-yl sulfate + NADP(+) (RHEA:53138)
18. 5alpha-androstane-3alpha,17beta-diol + NAD(+) => 3alpha-hydroxy-5alpha-androstan-17-one + H(+) + NADH (RHEA:42125)